Relations between molecules in a Homo sapiens pathway from PathBank.
The pairs below are inferred automatically from reactions and complexes. Any citations are for those, not for the pair itself.

Each of ABCC8, KCND2, KCNE2, KCNH2, KCNIP2 catalyses a step that precedes the step catalysed by ATP1A1, ATP1A2, ATP1A3, ATP1A4, ATP1B1, ATP1B2, ATP1B3, FXYD2 [PMID 2430951, 2477373, 2559024, 2838329, 8798450, 8918259 and 64 more].
ALG10B catalyses a step that precedes the step catalysed by ATP1A1, ATP1A2, ATP1A3, ATP1A4, ATP1B1, ATP1B2, ATP1B3, FXYD2.
Each of ATP1A1, ATP1A2, ATP1A3, ATP1A4, ATP1B1, ATP1B2, ATP1B3, FXYD2 catalyses a step that precedes the step catalysed by CHRNA4, CHRNB2, SCN10A, SCN1B, SCN5A [PMID 1309946, 1325650, 2430951, 2477373, 2559024, 2838329 and 51 more]; SNTA1, SNTB1, SNTB2.
Each of CHRNA4, CHRNB2 catalyses a step that precedes the step catalysed by ATP1A1, ATP1A2, ATP1A3, ATP1A4, ATP1B1, ATP1B2, ATP1B3, FXYD2 [PMID 1309946, 1325650, 2430951, 2477373, 2559024, 2838329 and 51 more].
Each of ABCC8, KCND2, KCNE2, KCNH2, KCNIP2 controls transport of the chemical potassium(1+) [PMID 9023774, 9230439, 9452476, 9831708, 10025409, 10219239 and 51 more].
ALG10B controls transport of the chemical potassium(1+).
Each of CACNA1A, CACNB1, GRIN1, GRIN2A, ORAI1 controls transport of the chemical calcium(2+) [PMID 1309948, 2457808, 2844759, 5961668, 6218823, 8107964 and 49 more].
Each of CACNA1C, CACNA2D2 controls transport of the chemical calcium(2+) [PMID 1309948, 2457808, 2844759, 5961668, 6218823, 7641683 and 63 more].
Each of CACNA1G, CACNA1H, GRIN3A, KCNQ2, KCNQ3, KCNQ4, KCNQ5 controls transport of the chemical calcium(2+).
Each of CHRNA4, CHRNB2 controls transport of the chemical sodium(1+) [PMID 1309946, 1325650, 7720699, 8626462, 8987816, 9037075 and 38 more]; potassium(1+); calcium(2+) [PMID 1309948, 2457808, 2844759, 5961668, 6218823, 8107964 and 49 more].
Each of SCN10A, SCN1B, SCN5A controls transport of the chemical sodium(1+) [PMID 1309946, 1325650, 7720699, 8626462, 8987816, 9037075 and 38 more].
Each of SNTA1, SNTB1, SNTB2 controls transport of the chemical sodium(1+).
Found in complexes with one another: ATP1A1, ATP1A2, ATP1A3, ATP1A4, ATP1B1, ATP1B2, ATP1B3, FXYD2 [PMID 14681455, 18075585, 19542013, 21228272, 25772291, 35803952 and 1 more].
Found in complexes with one another: CACNA1A, CACNA2D2, CACNB1.
Found in complexes with one another: GRIN1, GRIN2A, GRIN3A [PMID 14681455, 18184566, 19793963, 22246434, 24386575, 25556790 and 1 more].
Found in complexes with one another: CHRNA4, CHRNB2 [PMID 12202488].
Found in complexes with one another: KCND2, KCNIP2 [PMID 11747815, 14681455].
Found in complexes with one another: SCN10A, SCN1B.

Genes (36): ABCC8, ALG10B, ATP1A1, ATP1A2, ATP1A3, ATP1A4, ATP1B1, ATP1B2, ATP1B3, CACNA1A, CACNA1C, CACNA1G, CACNA1H, CACNA2D2, CACNB1, CHRNA4, CHRNB2, FXYD2, GRIN1, GRIN2A, GRIN3A, KCND2, KCNE2, KCNH2, KCNIP2, KCNQ2, KCNQ3, KCNQ4, KCNQ5, ORAI1, SCN10A, SCN1B, SCN5A, SNTA1, SNTB1, SNTB2
Small molecules (3): calcium(2+); potassium(1+); sodium(1+)

Pathway: Cocaine Action Pathway